Automatic matches of the figure's words to Homo sapiens gene names (unchecked): FOXO1, NEK2, SIRT1, SOX4, CAPN7, METTL3, PGRMC1, PTEN

Caption: FOXO1 regulation of decidualization, senescence, autophagy, and apoptosis in the endometrium and endometriosis. FOXO1 integrates cellular stress signals to control cell fate in the endometrium. FOXO1 activity is regulated by post-translational modifications, mRNA methylation (METTL3/YTHDF2), cofactors (Notch, SOX4), and upstream pathways (SIRT1, AMPK, PI3K/AKT, estrogen). In endometriosis, dysregulation of these mechanisms impairs decidualization, promotes senescence and SASP, and suppresses apoptosis, facilitating lesion persistence. Under mild stress or progesterone, it transiently enters the nucleus, inducing decidualization genes (PRL, IGFBP1), antioxidants (MnSOD, catalase), and cell cycle inhibitors (p21, p27), while promoting autophagy via ATG7, supporting differentiation and survival. Under persistent oxidative stress or DNA damage, FOXO1 drives senescence by upregulating p21, p16, and SASP factors (IL-6, IL-8, MMPs), enhancing chronic inflammation through NF-κB and p53 crosstalk. Under severe stress conditions, FOXO1 may influence apoptosis via Bim and FasL, depending on the balance between JNK/p38 and PI3K-AKT activation
Paper: Molecular Regulation of FOXO1 and Its Pathophysiological Significance in Endometriosis: A Narrative Review. Hiroshi Kobayashi, et al. Antioxidants (Basel). 2026 Jan;15(1). PMC12838002, F7
Pathway figure: FOXO1 regulation of decidualization, senescence, autophagy, and apoptosis in the endometrium and endometriosis
